H1-2 (Homo sapiens): relations recorded in PhosphoSitePlus

H1-2 has its phosphorylation controlled by CHEK2 [PMID 17287340, 17446864, 17877366, 17924679, 18212344, 18452278 and 49 more]; PRKDC [PMID 20068231, 20860994, 21406692, 21983960, 22249259, 22496350 and 6 more].